# FERMT3
Organism: Homo sapiens

Complexes listed under this subunit:
1. FERMT3 x2 [PDB; PDB:6v97, PDB:7c3m, PDB:6v9g]